MNXR168005: reaction in the MetaNetX namespace

Reaction: an N-acylsphing-4-enine + 1,2-diacyl-glycero-3-phosphocholine = a sphingomyelin + a 1,2-diacylglycerol
Not balanced or not checked.
Compounds:
- an N-acylsphing-4-enine (MNXM1364138; chebi:52639), C19H36NO3*, charge 0, SMILES [*]C(=O)N[C@@H](CO)[C@H](O)/C=C/CCCCCCCCCCCCC
- 1,2-diacyl-glycero-3-phosphocholine (MNXM726692; chebi:64482), C10H18NO8P*2, charge 0, SMILES [*]C(=O)OCC(COP(=O)([O-])OCC[N+](C)(C)C)OC([*])=O
- a sphingomyelin (MNXM1364429; chebi:17636), C24H48N2O6P*, charge 0, SMILES [*]C(=O)N[C@@H](COP(=O)([O-])OCC[N+](C)(C)C)[C@H](O)/C=C/CCCCCCCCCCCCC
- a 1,2-diacylglycerol (MNXM738568; chebi:49172), C5H6O5*2, charge 0, SMILES [*]C(=O)OCC(CO)OC([*])=O

The same reaction in each source database:
- Rhea 41460: 1,2-diacyl-glycero-3-phosphocholine + an N-acylsphing-4-enine = a sphingomyelin + a 1,2-diacylglycerol
